Possible Homo sapiens genes, matched automatically to the figure's text: CD8A, CD8B, PRKAA1, PRKAA2, PRKAB1, PRKAB2, PRKAG1, PRKAG2, PRKAG3, TRAF6, CRK, MAPK14, MAPK1, AIMP2, GRAP2, AHSA1, POLDIP2, MAPK11, MAPK12, MAPK13, CD36

Caption: Fatty acid metabolism modulates effector and memory CD8 T cells. FAO is essential for memory CD8+ cell generation through the AMPK/TRAF6 pathway. FAO in memory CD8+ cells is mainly fueled through FA uptake by CD36.
Paper: Impact of Lipid Metabolism on Antitumor Immune Response. Nesrine Mabrouk, et al. Cancers (Basel). 2022 Apr;14(7):1850. PMC8997602, F3
Pathway figure: Impact of Lipid Metabolism on Antitumor Immune Response
